MNXR147600: secondary-alcohol oxidase

Reaction: a secondary alcohol + O2 = H2O2 + a ketone
Mass and charge balanced.
EC numbers: 1.1.3.18 (secondary-alcohol oxidase)

The same reaction in each source database:
- MetaCyc SECONDARY-ALCOHOL-OXIDASE-RXN: a secondary alcohol + dioxygen => a ketone + hydrogen peroxide
